Left side:
- N(6)-[(R)-lipoyl]-L-lysyl-[protein]: GENERIC:10474; reactive part N(6)-[(R)-lipoyl]-L-lysine residue (CHEBI:83099)
- 2-oxoadipate [2-oxoadipate(2−)]: CHEBI:57499; formula C6H6O5, charge -2; SMILES O=C([O-])CCCC(=O)C(=O)[O-]
- H(+) [hydron]: CHEBI:15378; formula H, charge 1; SMILES [H+]
Right side:
- N(6)-[(R)-S(8)-glutaryldihydrolipoyl]-L-lysyl-[protein]: GENERIC:20093; reactive part N(6)-[(R)-S(8)-glutaryldihydrolipoyl]-L-lysine residue (CHEBI:184385)
- CO2 [carbon dioxide]: CHEBI:16526; formula CO2, charge 0; SMILES O=C=O
Reaction SMILES (left to right): *N[C@@H](CCCCNC(=O)CCCC[C@@H]1CCSS1)C(*)=O.O=C([O-])CCCC(=O)C(=O)[O-].[H+]>>*N[C@@H](CCCCNC(=O)CCCC[C@@H](S)CCSC(=O)CCCC(=O)[O-])C(*)=O.O=C=O
Status: approved, chemically balanced.

Enzymes curated in Swiss-Prot (9 proteins, 9 organisms):
- Homo sapiens (Human): DHTKD1, 2-oxoadipate dehydrogenase complex component E1 (Q96HY7; physiological direction left-to-right; experimental; PMID:29752936, PMID:32633484, PMID:29191460, PMID:32695416)
- Caenorhabditis elegans: ogdh-2, Probable 2-oxoadipate dehydrogenase complex component E1 homolog (Q23629; physiological direction left-to-right; by similarity)
- Danio rerio (Zebrafish) (Brachydanio rerio): dhtkd1, 2-oxoadipate dehydrogenase complex component E1 (Q5PRA2; physiological direction left-to-right; by similarity)
- Dictyostelium discoideum (Social amoeba): odhA, Probable 2-oxoadipate dehydrogenase complex component E1 homolog (Q54VG0; physiological direction left-to-right; by similarity)
- Drosophila melanogaster (Fruit fly): Oadh, Probable 2-oxoadipate dehydrogenase complex component E1 homolog (Q9VA02; physiological direction left-to-right; by similarity)
- Mus musculus (Mouse): Dhtkd1, 2-oxoadipate dehydrogenase complex component E1 (A2ATU0; physiological direction left-to-right; by similarity)
- Pongo abelii (Sumatran orangutan) (Pongo pygmaeus abelii): DHTKD1, 2-oxoadipate dehydrogenase complex component E1 (Q5R7H0; physiological direction left-to-right; by similarity)
- Rattus norvegicus (Rat): Dhtkd1, 2-oxoadipate dehydrogenase complex component E1 (Q4KLP0; physiological direction left-to-right; by similarity)
- Xenopus laevis (African clawed frog): dhtkd1, 2-oxoadipate dehydrogenase complex component E1 (Q6P286; physiological direction left-to-right; by similarity)

Literature: PMID:28435050, PMID:29752936, PMID:32633484, PMID:29191460

These participants make up RHEA:69576: N(6)-[(R)-lipoyl]-L-lysyl-[protein] + 2-oxoadipate + H(+) = N(6)-[(R)-S(8)-glutaryldihydrolipoyl]-L-lysyl-[protein] + CO2
Gene Ontology function: GO:0160166 2-oxoadipate dehydrogenase activity
Cross-references: KEGG R01940
Comment: RHEA:69576 part of RHEA:30795
